Usmg5: innate immunity interactions
Curated in InnateDB. Organism: Mus musculus.

- Eed interacts with Usmg5 (physical association). coimmunoprecipitation, stem cell, embryo, PMID 24457600; affinity chromatography technology, PMID 24457600